Class: catalytic receptor

Ligands:
- linsitinib (inhibitor, inhibition; pIC50 7.1; human; PMID 21425998)

Target: Insulin receptor-related receptor
Family: Type II RTKs: Insulin receptor family
Genes: human INSRR; mouse Insrr; rat Insrr